RCF1 (SGD:S000004492)
Organism: Saccharomyces cerevisiae S288C
Type: Gene Ontology causal activity model

Annotated activities:
- RCF1 acts in regulation of proton transport [mutant phenotype: PMID 31591265]
- RCF1 acts in mitochondrial respirasome assembly [mutant phenotype: PMID 22342701, PMID 22405070]
- RCF1 acts in mitochondrial respiratory chain complex IV assembly [genetic interaction: PMID 22310663]
- RCF1 has no recorded molecular function [no data found: GO_REF:0000015]
Other statements:
- RCF1 (located in mitochondrial inner membrane) [direct assay: PMID 22310663]
- RCF1 (located in mitochondrial inner membrane) [direct assay: PMID 22342701]
- RCF1 (located in mitochondrion) [direct assay: PMID 24478450]
- RCF1 (located in mitochondrion) [high throughput direct assay: PMID 14562095]
- RCF1 (located in mitochondrion) [high throughput direct assay: PMID 14576278]
- RCF1 (located in mitochondrion) [high throughput direct assay: PMID 16823961]
- RCF1 (located in mitochondrion) [high throughput direct assay: PMID 24769239]
- RCF1 (part of respiratory chain complex) [direct assay: PMID 22310663]
- RCF1 (part of respiratory chain complex) [direct assay: PMID 22342701]
- RCF1 (part of respiratory chain complex) [direct assay: PMID 22405070]